Organism: Arabidopsis thaliana
Cofactors: Fe2+
EC: 1.14.19.20

Function:
Involved in the biosynthesis of sitosterol and campesterol, a precursor of growth-promoting brassinosteroids.

Reactions catalysed:
δ7-Avenasterol + 2 ferrocytochrome b5 + Oxygen + 2 Hydrogen Ion => 5-Dehydroavenasterol + 2 ferricytochrome b5 + 2 Water
Episterol + 2 ferrocytochrome b5 + Oxygen + 2 Hydrogen Ion => 5-Dehydroepisterol + 2 ferricytochrome b5 + 2 Water
Lathosterol + 2 ferrocytochrome b5 + Oxygen + 2 Hydrogen Ion => 7-Dehydrocholesterol + 2 ferricytochrome b5 + 2 Water

Enzyme or complex: Delta(7)-sterol-C5(6)-desaturase 1 (STE1, UniProt Q39208)